Curated model of A. baumannii ATCC 19606 (BioModels MODEL2406250008): Biosynthesis of secondary metabolites (part 2 of 2)
Organism: Acinetobacter baumannii ATCC 19606 = CIP 70.34 = JCM 6841
180 reactions and 231 genes.

92. 10-Formyltetrahydrofolate:5'-phosphoribosylglycinamide formyltransferase, EC 2.1.2.2
   5'-Phosphoribosylglycinamide + 10-Formyltetrahydrofolate => 5'-Phosphoribosyl-N-formylglycinamide + Tetrahydrofolate  (cytoplasm)
   Genes: PROKKA_01997 or PROKKA_03202

93. 5'-Phosphoribosylformylglycinamide:L-glutamine amido-ligase (ADP-forming), EC 6.3.5.3
   5'-Phosphoribosyl-N-formylglycinamide + ATP + L-Glutamine + H2O => 2-(Formamido)-N1-(5'-phosphoribosyl)acetamidine + L-Glutamate + ADP + Orthophosphate  (cytoplasm)
   Genes: PROKKA_02019

94. 2-(Formamido)-N1-(5-phosphoribosyl)acetamidine cyclo-ligase (ADP-forming), EC 6.3.3.1
   2-(Formamido)-N1-(5'-phosphoribosyl)acetamidine + ATP => Aminoimidazole ribotide + ADP + Orthophosphate  (cytoplasm)
   Genes: PROKKA_01998

95. IMP 1,2-hydrolase (decyclizing), EC 2.1.2.3, 3.5.4.10
   1-(5'-Phosphoribosyl)-5-formamido-4-imidazolecarboxamide <=> IMP + H2O  (cytoplasm)
   Genes: PROKKA_02455

96. IMP:NAD+ oxidoreductase, EC 1.1.1.205
   IMP + NAD+ + H2O => Xanthosine 5'-phosphate + NADH + H+  (cytoplasm)
   Genes: PROKKA_01220

97. xanthosine 5'-phosphate phosphohydrolase, EC 3.1.3.5
   Xanthosine 5'-phosphate + H2O => Xanthosine + Orthophosphate  (cytoplasm)
   Genes: PROKKA_02917 or PROKKA_02138 or PROKKA_02874

98. 1-(5-Phosphoribosyl)-5-amino-4-carboxyimidazole:L-aspartate ligase (ADP-forming), EC 6.3.2.6
   1-(5-Phospho-D-ribosyl)-5-amino-4-imidazolecarboxylate + ATP + L-Aspartate => 1-(5'-Phosphoribosyl)-5-amino-4-(N-succinocarboxamide)-imidazole + ADP + Orthophosphate  (cytoplasm)
   Genes: PROKKA_01320

99. 5-Phosphoribosylamine:diphosphate phospho-alpha-D-ribosyltransferase (glutamate-amidating), EC 2.4.2.14
   5-Phospho-alpha-D-ribose 1-diphosphate + L-Glutamine + H2O => 5-Phosphoribosylamine + Diphosphate + L-Glutamate  (cytoplasm)
   Genes: PROKKA_02373

100. imidazole glycerol phosphate synthase OR glutamine amidotransferase, EC 2.4.2.-, 4.1.3.-
   N-(5'-Phospho-D-1'-ribulosylformimino)-5-amino-1-(5''-phospho-D-ribosyl)-4-imidazolecarboxamide + L-Glutamine => L-Glutamate + 1-(5'-Phosphoribosyl)-5-amino-4-imidazolecarboxamide + D-erythro-1-(Imidazol-4-yl)glycerol 3-phosphate  (cytoplasm)
   Genes: PROKKA_01399 or PROKKA_01408

101. D-erythro-1-(Imidazol-4-yl)glycerol 3-phosphate hydro-lyase, EC 4.2.1.19
   D-erythro-1-(Imidazol-4-yl)glycerol 3-phosphate => 3-(Imidazol-4-yl)-2-oxopropyl phosphate + H2O  (cytoplasm)
   Genes: PROKKA_01409

102. Acetyl-CoA:carbon-dioxide ligase (ADP-forming), EC 6.4.1.2
   Acetyl-CoA + ATP + HCO3- => Malonyl-CoA + ADP + Orthophosphate  (cytoplasm)
   Genes: (PROKKA_02610 or PROKKA_01722 or PROKKA_02609 or PROKKA_00534) and (PROKKA_03741 or PROKKA_02609 or PROKKA_03601)

103. acetyl-CoA:demethylphosphinothricin N-acetyltransferase
   Acetyl-CoA + Demethylphosphinothricin <=> CoA + N-Acetyldemethylphosphinothricin  (cytoplasm)
   Genes: PROKKA_03144

104. succinyl-CoA:acetate CoA-transferase, EC 2.8.3.18
   Acetate + Succinyl-CoA <=> Acetyl-CoA + Succinate  (cytoplasm)
   Genes: PROKKA_01414

105. Succinate:CoA ligase (ADP-forming), EC 6.2.1.5
   ADP + Orthophosphate + Succinyl-CoA <=> ATP + Succinate + CoA  (cytoplasm)
   Genes: PROKKA_01888 and PROKKA_01889

106. protoheme ferro-lyase (protoporphyrin-forming), EC 4.99.1.1
   Protoporphyrin + Fe2+ => Heme + 2 H+  (cytoplasm)
   Genes: PROKKA_00748

107. protoheme IX farnesyltransferase, EC 2.5.1.-
   Heme + H2O + trans,trans-Farnesyl diphosphate <=> Heme O + Diphosphate  (cytoplasm)
   Genes: PROKKA_02471

108. UDP-N-acetyl-D-glucosamine 2-epimerase, EC 3.2.1.183
   UDP-N-acetyl-alpha-D-glucosamine + H2O => N-Acetyl-D-mannosamine + UDP  (cytoplasm)
   Genes: PROKKA_02080

109. L-serine hydro-lyase (adding indole, EC 4.2.1.20, 4.2.1.122
   L-Serine + Indole => L-Tryptophan + H2O  (cytoplasm)
   Genes: PROKKA_01728 or PROKKA_01723

110. Acetaldehyde:NAD+ oxidoreductase, EC 1.2.1.3, 1.2.1.5
   Acetaldehyde + NAD+ + 2 H2O => NADH + Acetate + H+  (cytoplasm)
   Genes: PROKKA_03701 or PROKKA_02119 or PROKKA_02541 or PROKKA_00219

111. Acetate:CoA ligase (AMP-forming), EC 6.2.1.1
   ATP + Acetate + CoA => AMP + Diphosphate + Acetyl-CoA  (cytoplasm)
   Genes: PROKKA_02495 or PROKKA_01207 or PROKKA_00999

112. ethanol:NAD+ oxidoreductase, EC 1.1.1.1, 1.1.1.71
   Acetaldehyde + NADH + H+ <=> Ethanol + NAD+  (cytoplasm)
   Genes: PROKKA_02597 or PROKKA_01871 or PROKKA_02544 or PROKKA_02902

113. alpha-D-Glucose 1-phosphate 1,6-phosphomutase, EC 5.4.2.2, 5.4.2.5
   alpha-D-Glucose 6-phosphate <=> D-Glucose 1-phosphate  (cytoplasm)
   Genes: PROKKA_00114 or PROKKA_01038

114. UTP:alpha-D-glucose-1-phosphate uridylyltransferase, EC 2.7.7.9, 2.7.7.64
   D-Glucose 1-phosphate + UTP => UDP-glucose + Diphosphate  (cytoplasm)
   Genes: PROKKA_01042

115. UDP-glucose:NAD+ 6-oxidoreductase, EC 1.1.1.22
   UDP-glucose + 2 NAD+ + H2O => UDP-glucuronate + 2 NADH + 2 H+  (cytoplasm)
   Genes: PROKKA_01041

116. UDP-glucose 4-epimerase, EC 5.1.3.2
   UDP-glucose <=> UDP-alpha-D-galactose  (cytoplasm)
   Genes: PROKKA_01039 or PROKKA_02634 or PROKKA_00985

117. dTTP:alpha-D-glucose-1-phosphate thymidylyltransferase, EC 2.7.7.24
   D-Glucose 1-phosphate + dTTP => dTDP-glucose + Diphosphate  (cytoplasm)

118. dTDPglucose 4,6-hydro-lyase, EC 4.2.1.46
   dTDP-glucose => dTDP-4-oxo-6-deoxy-D-glucose + H2O  (cytoplasm)

119. dTDP-4-dehydro-6-deoxy-alpha-D-glucose 3,5-epimerase, EC 5.1.3.13
   dTDP-4-oxo-6-deoxy-D-glucose => dTDP-4-dehydro-beta-L-rhamnose  (cytoplasm)

120. dTDP-beta-L-rhamnose:NADP+ 4-oxidoreductase, EC 1.1.1.133
   dTDP-4-dehydro-beta-L-rhamnose + NADPH + H+ => dTDP-L-rhamnose + NADP+  (cytoplasm)

121. L-threonine ammonia-lyase (2-oxobutanoate-forming), EC 4.3.1.19
   L-Threonine => 2-Oxobutanoate + Ammonia  (cytoplasm)
   Genes: PROKKA_02158 or PROKKA_01802 or PROKKA_02716

122. D-Ribose-5-phosphate aldose-ketose-isomerase, EC 5.3.1.6
   D-Ribulose 5-phosphate <=> D-Ribose 5-phosphate  (cytoplasm)
   Genes: PROKKA_02717

123. ATP:D-ribose-5-phosphate diphosphotransferase, EC 2.7.6.1
   D-Ribose 5-phosphate + ATP => 5-Phospho-alpha-D-ribose 1-diphosphate + AMP  (cytoplasm)
   Genes: PROKKA_02850 or PROKKA_00366

124. 1-(5-phospho-D-ribosyl)-ATP:diphosphate phospho-alpha-D-ribosyl-transferase, EC 2.4.2.17
   5-Phospho-alpha-D-ribose 1-diphosphate + ATP => Diphosphate + 1-(5-Phospho-D-ribosyl)-ATP  (cytoplasm)
   Genes: PROKKA_03430 or PROKKA_00512

125. Phosphoribosyl-ATP pyrophosphohydrolase, EC 3.6.1.31
   1-(5-Phospho-D-ribosyl)-ATP + H2O => Diphosphate + Phosphoribosyl-AMP  (cytoplasm)
   Genes: PROKKA_00780

126. 1-(5-phospho-D-ribosyl)-AMP 1,6-hydrolase, EC 3.5.4.19
   Phosphoribosyl-AMP + H2O => 5-(5-Phospho-D-ribosylaminoformimino)-1-(5-phosphoribosyl)-imidazole-4-carboxamide  (cytoplasm)
   Genes: PROKKA_00780

127. N-(5'-phospho-D-ribosylformimino)-5-amino-1- (5''-phospho-D-ribosyl)-4-imidazolecarboxamide ketol-isomerase, EC 5.3.1.16
   5-(5-Phospho-D-ribosylaminoformimino)-1-(5-phosphoribosyl)-imidazole-4-carboxamide => N-(5'-Phospho-D-1'-ribulosylformimino)-5-amino-1-(5''-phospho-D-ribosyl)-4-imidazolecarboxamide  (cytoplasm)
   Genes: PROKKA_01405

128. XMP:pyrophosphate phosphoribosyltransferase, EC 2.4.2.8, 2.4.2.22
   Xanthine + 5-Phospho-alpha-D-ribose 1-diphosphate => Diphosphate + Xanthosine 5'-phosphate  (cytoplasm)
   Genes: PROKKA_01161 or PROKKA_01614

129. L-histidine carboxy-lyase (histamine-forming), EC 4.1.1.22, 4.1.1.28
   L-Histidine => Histamine + CO2  (cytoplasm)
   Genes: PROKKA_02173

130. 1D-myo-inositol 3-phosphate phosphohydrolase, EC 3.1.3.25
   H2O + 1D-myo-Inositol 3-phosphate <=> Orthophosphate + myo-Inositol  (cytoplasm)
   Genes: PROKKA_01537

131. L-cystathionine L-homocysteine-lyase (deaminating, EC 4.4.1.8
   L-Cystathionine + H2O => L-Homocysteine + Pyruvate + Ammonia  (cytoplasm)
   Genes: PROKKA_01559

132. 5-Methyltetrahydropteroyltri-L-glutamate:L-homocysteine S-methyltransferase, EC 2.1.1.14
   5-Methyltetrahydropteroyltri-L-glutamate + L-Homocysteine => Tetrahydropteroyltri-L-glutamate + L-Methionine  (cytoplasm)
   Genes: PROKKA_00463

133. 2-Phosphoglycolate phosphohydrolase, EC 3.1.3.18
   2-Phosphoglycolate + H2O => Glycolate + Orthophosphate  (cytoplasm)
   Genes: PROKKA_00853 or PROKKA_00373 or PROKKA_01295 or PROKKA_00726 or PROKKA_01117

134. Carbamoyl-phosphate:L-ornithine carbamoyltransferase, EC 2.1.3.3
   L-Ornithine + Carbamoyl phosphate <=> L-Citrulline + Orthophosphate  (cytoplasm)
   Genes: PROKKA_02643

135. ATP:(R)-glycerate 3-phosphotransferase, EC 2.7.1.31
   D-Glycerate + ATP => 3-Phospho-D-glycerate + ADP  (cytoplasm)
   Genes: PROKKA_01959

136. D-Ribulose-5-phosphate 3-epimerase, EC 5.1.3.1
   D-Ribulose 5-phosphate <=> D-Xylulose 5-phosphate  (cytoplasm)
   Genes: PROKKA_00494

137. D-Glucose 1-epimerase, EC 5.1.3.3
   alpha-D-Glucose <=> beta-D-Glucose  (cytoplasm)
   Genes: PROKKA_00227

138. ATP:D-Gluconate 6-phosphotransferase, EC 2.7.1.12
   D-Gluconic acid + ATP => 6-Phospho-D-gluconate + ADP  (cytoplasm)
   Genes: PROKKA_00630

139. D-mannose 6-phosphate 1,6-phosphomutase, EC 5.4.2.8
   D-Mannose 6-phosphate <=> D-Mannose 1-phosphate  (cytoplasm)
   Genes: PROKKA_00114 or PROKKA_01038

140. GTP:alpha-D-mannose-1-phosphate guanylyltransferase, EC 2.7.7.13
   GTP + D-Mannose 1-phosphate => Diphosphate + GDP-mannose  (cytoplasm)

141. beta-D-glucosaminide glucosaminohydrolase, EC 3.2.1.165
   D-Glucosaminide + H2O => 100 D-Glucosamine  (cytoplasm)
   Genes: PROKKA_00026

142. Penicillin amidohydrolase, EC 3.5.1.11
   H2O + Penicillin <=> Carboxylate + 6-Aminopenicillanate  (cytoplasm)
   Genes: PROKKA_02779 and PROKKA_02780

143. (S)-4-Amino-5-oxopentanoate 4,5-aminomutase, EC 5.4.3.8
   (S)-4-Amino-5-oxopentanoate => 5-Aminolevulinate  (cytoplasm)
   Genes: PROKKA_02106

144. 5-Aminolevulinate hydro-lyase (adding 5-aminolevulinate and cyclizing, EC 4.2.1.24
   2 5-Aminolevulinate => Porphobilinogen + 2 H2O  (cytoplasm)
   Genes: PROKKA_00133 or PROKKA_01952

145. Porphobilinogen ammonia-lyase (polymerizing), EC 2.5.1.61
   4 Porphobilinogen + H2O => Hydroxymethylbilane + 4 Ammonia  (cytoplasm)
   Genes: PROKKA_00863

146. Hydroxymethylbilane hydro-lyase(cyclizing), EC 4.2.1.75
   Hydroxymethylbilane => Uroporphyrinogen III + H2O  (cytoplasm)
   Genes: PROKKA_00862

147. Uroporphyrinogen-III carboxy-lyase, EC 4.1.1.37
   Uroporphyrinogen III => 4 CO2 + Coproporphyrinogen III  (cytoplasm)
   Genes: PROKKA_02181

148. Coproporphyrinogen:oxygen oxidoreductase(decarboxylating), EC 1.3.3.3
   Coproporphyrinogen III + Oxygen => Protoporphyrinogen IX + 2 CO2  (cytoplasm)
   Genes: PROKKA_01534

149. Monophenol,L-dopa:oxygen oxidoreductase, EC 1.14.13.-, 1.14.18.1
   Tyramine + Oxygen + NADH + H+ <=> Dopamine + NAD+ + H2O  (cytoplasm)
   Genes: PROKKA_03359 or PROKKA_01255 or PROKKA_01589 or PROKKA_03352

150. 4-(2-Aminoethyl)-1,2-benzenediol:oxygen oxidoreductase(deaminating)(flavin-containing), EC 1.4.3.4, 1.4.3.21, 1.4.9.2
   Dopamine + Oxygen + H2O <=> 3,4-Dihydroxyphenylacetaldehyde + Ammonia + Hydrogen peroxide  (cytoplasm)
   Genes: PROKKA_02776

151. LL-2,6-Diaminoheptanedioate 2-epimerase, EC 5.1.1.7
   LL-2,6-Diaminoheptanedioate <=> meso-2,6-Diaminoheptanedioate  (cytoplasm)
   Genes: PROKKA_01970

152. meso-2,6-diaminoheptanedioate carboxy-lyase (L-lysine-forming), EC 4.1.1.20
   meso-2,6-Diaminoheptanedioate => L-Lysine + CO2  (cytoplasm)
   Genes: PROKKA_01969

153. alpha-D-Glucose 6-phosphate ketol-isomerase, EC 5.1.3.15, 5.3.1.9
   alpha-D-Glucose 6-phosphate <=> beta-D-Glucose 6-phosphate  (cytoplasm)
   Genes: PROKKA_01040

154. NADH:menaquinone oxidoreductase, EC 1.6.5.2
   NADH + Menaquinone + H+ => NAD+ + Menaquinol  (cytoplasm)
   Genes: (PROKKA_00444 and PROKKA_00442 and PROKKA_00440 and PROKKA_00438 and PROKKA_00436 and PROKKA_00434 and PROKKA_00432 and PROKKA_00433 and PROKKA_00435 and PROKKA_00437 and PROKKA_00439 and PROKKA_00441 and PROKKA_00443 and (PROKKA_02088 or PROKKA_02802)) or PROKKA_01821

155. Dehydration of L-glutamate 5-semialdehyde
   L-Glutamate 5-semialdehyde <=> (S)-1-Pyrroline-5-carboxylate + H2O  (cytoplasm)

156. L-Proline:NAD+ 5-oxidoreductase, EC 1.5.1.2
   (S)-1-Pyrroline-5-carboxylate + NADH + H+ => L-Proline + NAD+  (cytoplasm)
   Genes: PROKKA_03490 or PROKKA_00532

157. L-proline:(acceptor) oxidoreductase, EC 1.5.-.-
   L-Proline + FAD => (S)-1-Pyrroline-5-carboxylate + FADH2  (cytoplasm)
   Genes: PROKKA_03130

158. L-Proline:NADP+ 5-oxidoreductase, EC 1.5.1.2
   (S)-1-Pyrroline-5-carboxylate + NADPH + H+ => L-Proline + NADP+  (cytoplasm)
   Genes: PROKKA_03490 or PROKKA_00532

159. (1R,6R)-6-hydroxy-2-succinylcyclohexa-2,4-diene-1-carboxylate hydrolyase (2-succinylbenzoate-forming), EC 4.2.1.113
   (1R,6R)-6-Hydroxy-2-succinylcyclohexa-2,4-diene-1-carboxylate => 2-Succinylbenzoate + H2O  (cytoplasm)

160. O-Succinylbenzoate:CoA ligase (AMP-forming), EC 6.2.1.26
   2-Succinylbenzoate + ATP + CoA => AMP + Diphosphate + 2-Succinylbenzoyl-CoA  (cytoplasm)

161. (2S,3S)-3-hydroxy-2-methylbutanoyl-CoA:NAD+ oxidoreductase, EC 1.1.1.35, 1.1.1.178
   (2S,3S)-3-Hydroxy-2-methylbutanoyl-CoA + NAD+ <=> 2-Methylacetoacetyl-CoA + NADH + H+  (cytoplasm)
   Genes: PROKKA_03590 or PROKKA_02492 or PROKKA_00821

162. Acetyl-CoA:propanoyl-CoA 2-C-acetyltransferase, EC 2.3.1.9, 2.3.1.16
   CoA + 2-Methylacetoacetyl-CoA => Propanoyl-CoA + Acetyl-CoA  (cytoplasm)
   Genes: PROKKA_00822

163. (2S,3S)-3-Hydroxy-2-methylbutanoyl-CoA hydro-liase, EC 4.2.1.17
   (2S,3S)-3-Hydroxy-2-methylbutanoyl-CoA => 2-Methylbut-2-enoyl-CoA + H2O  (cytoplasm)
   Genes: PROKKA_00996 or PROKKA_00204 or PROKKA_03671 or PROKKA_03721 or PROKKA_03742 or PROKKA_02023 or PROKKA_01638 or PROKKA_03089 or PROKKA_03728 or PROKKA_03672 or PROKKA_03338 or PROKKA_00568 or PROKKA_00997

164. (2R,3S)-3-isopropylmalate:NAD+ oxidoreductase, EC 1.1.1.85
   (2R,3S)-3-Isopropylmalate + NAD+ => NADH + (2S)-2-Isopropyl-3-oxosuccinate + H+  (cytoplasm)
   Genes: PROKKA_00709

165. spontaneous, EC 1.1.1.85
   (2S)-2-Isopropyl-3-oxosuccinate => 4-Methyl-2-oxopentanoate + CO2  (cytoplasm)

166. (R)-2,3-Dihydroxy-3-methylbutanoate hydro-lyase, EC 4.2.1.9
   (R)-2,3-Dihydroxy-3-methylbutanoate => 3-Methyl-2-oxobutanoic acid + H2O  (cytoplasm)
   Genes: PROKKA_02791 or PROKKA_01352 or PROKKA_02834

167. Ubiquinone biosynthesis protein, EC 1.14.13.-
   2-Hexaprenyl-3-methyl-6-methoxy-1,4-benzoquinone + Oxygen + NADPH + H+ <=> 2-Hexaprenyl-3-methyl-5-hydroxy-6-methoxy-1,4-benzoquinone + NADP+ + H2O  (cytoplasm)
   Genes: PROKKA_02509

168. ubiquinone biosynthesis protein, EC 1.14.13.-
   2-Octaprenylphenol + Oxygen + NADPH + H+ => 2-Octaprenyl-6-hydroxyphenol + NADP+ + H2O  (cytoplasm)
   Genes: PROKKA_00778

169. (R)-2,3-Dihydroxy-3-methylpentanoate hydro-lyase, EC 4.2.1.9
   (R)-2,3-Dihydroxy-3-methylpentanoate => (S)-3-Methyl-2-oxopentanoic acid + H2O  (cytoplasm)
   Genes: PROKKA_02791 or PROKKA_01352 or PROKKA_02834

170. 2-Phospho-4-(cytidine 5'-diphospho)-2-C-methyl-D-erythritol CMP-lyase (cyclizing), EC 4.6.1.12
   2-Phospho-4-(cytidine 5'-diphospho)-2-C-methyl-D-erythritol => 2-C-Methyl-D-erythritol 2,4-cyclodiphosphate + CMP  (cytoplasm)
   Genes: PROKKA_02641

171. Penicillin hydrolase, EC 3.5.2.6
   H2O + Penicillin <=> Penicilloic acid  (cytoplasm)
   Genes: PROKKA_02185

172. enzyme N6-(dihydrolipoyl)lysine:NAD+ oxidoreductase, EC 1.8.1.4
   Enzyme N6-(dihydrolipoyl)lysine + NAD+ => Enzyme N6-(lipoyl)lysine + NADH + H+  (cytoplasm)
   Genes: PROKKA_01887 or PROKKA_01788 or PROKKA_02976

173. 5-Methylhex-4-enoyl-CoA + FAD REVERSIBLE_RXN_SIGN (2E)-5-Methylhexa-2,4-dienoyl-CoA + FADH2 5-Methylhex-4-enoyl-CoA + FAD, EC 1.3.99.-
   FAD + 5-Methylhex-4-enoyl-CoA <=> FADH2 + (2E)-5-Methylhexa-2,4-dienoyl-CoA  (cytoplasm)
   Genes: PROKKA_02494 and PROKKA_01531 and PROKKA_00998 and PROKKA_01739 and PROKKA_03736

174. isopentenyl-diphosphate:NAD+ oxidoreductase, EC 1.17.1.2
   1-Hydroxy-2-methyl-2-butenyl 4-diphosphate + NADH + H+ => NAD+ + Isopentenyl diphosphate  (cytoplasm)
   Genes: PROKKA_01473

175. Dimethylallyl-diphosphate:isopentenyl-diphosphate dimethylallyltranstransferase, EC 2.5.1.1
   Dimethylallyl diphosphate + Isopentenyl diphosphate => Geranyl diphosphate + Diphosphate  (cytoplasm)
   Genes: PROKKA_01832

176. Geranyl-diphosphate:isopentenyl-diphosphate geranyltrans-transferase, EC 2.5.1.10
   Geranyl diphosphate + Isopentenyl diphosphate => trans,trans-Farnesyl diphosphate + Diphosphate  (cytoplasm)
   Genes: PROKKA_01832

177. (2E,6E)-farnesyl-diphosphate:isopentenyl-diphosphate cistransferase (adding 8 isopentenyl units), EC 2.5.1.31
   8 Isopentenyl diphosphate + trans,trans-Farnesyl diphosphate <=> 8 Diphosphate + di-trans,poly-cis-Undecaprenyl diphosphate  (cytoplasm)
   Genes: PROKKA_02650

178. (2E,6E)-farnesyl-diphosphate:isopentenyl-diphosphate farnesyltranstransferase (adding 5 isopentenyl units), EC 2.5.1.90
   5 Isopentenyl diphosphate + trans,trans-Farnesyl diphosphate <=> 5 Diphosphate + all-trans-Octaprenyl diphosphate  (cytoplasm)
   Genes: PROKKA_01860

179. all-trans-polyprenyl diphosphate:1,4-dihydroxy-2-naphthoate polyprenyltransferase, EC 2.5.1.74
   1,4-Dihydroxy-2-naphthoate + all-trans-Octaprenyl diphosphate => Diphosphate + CO2 + 2-Demethylmenaquinone  (cytoplasm)
   Genes: PROKKA_02200

180. CO2 permease, EC 4.1.1.90
   External [extracellular] <=> CO2 [cytoplasm]